Pathway: fatty acid metabolism
Organism: Arabidopsis thaliana (Mouse-ear cress)

Class: Lipid metabolism

Member: Acyl-CoA hydrolase 2, gene ACH2 (At1g01710), UniProt F4HU51, EC 3.1.2.20, 3.1.2.2
  a fatty acyl-CoA + H2O = a fatty acid + CoA + H(+) [RHEA:16781] PMID:11171266, PMID:14660652
  dodecanoyl-CoA + H2O => dodecanoate + CoA + H(+) [RHEA:30135] PMID:14660652
  tetradecanoyl-CoA + H2O => tetradecanoate + CoA + H(+) [RHEA:40119] PMID:14660652
  octadecanoyl-CoA + H2O => octadecanoate + CoA + H(+) [RHEA:30139] PMID:14660652
  (9Z)-hexadecenoyl-CoA + H2O => (9Z)-hexadecenoate + CoA + H(+) [RHEA:40131] PMID:14660652
  (5Z,8Z,11Z,14Z)-eicosatetraenoyl-CoA + H2O => (5Z,8Z,11Z,14Z)-eicosatetraenoate + CoA + H(+) [RHEA:40151] PMID:14660652
  hexadecanoyl-CoA + H2O => hexadecanoate + CoA + H(+) [RHEA:16645] PMID:14660652
  (9Z)-octadecenoyl-CoA + H2O => (9Z)-octadecenoate + CoA + H(+) [RHEA:40139] PMID:14660652
  (9Z,12Z)-octadecadienoyl-CoA + H2O => (9Z,12Z)-octadecadienoate + CoA + H(+) [RHEA:40143] PMID:14660652
  Regulation: Insensitive to feedback inhibition by free coenzyme A (CoASH).
  Location: Peroxisome matrix
  Function: Catalyzes the hydrolysis of acyl-CoAs into free fatty acids and coenzyme A (CoASH), regulating their respective intracellular levels (PubMed:11171266, PubMed:14660652). Active with both medium chain and long chain acyl-CoAs (e.g. 12:0-CoA, 14:0-CoA, 16:0-CoA, 18:0-CoA, 16:1-CoA, 18:1-CoA, 18:2-CoA and 20:4-CoA) as substrates, palmitoleoyl-CoA (16:1-CoA) being the favorite substrate (PubMed:11171266, PubMed:14660652).
  Evidence for the pathway: experimental (PMID:11171266, PMID:14660652)
Member: Acyl-CoA hydrolase 1, gene CNTE1 (At4g00520), UniProt Q5FYU1, EC 3.1.2.20
  a fatty acyl-CoA + H2O = a fatty acid + CoA + H(+) [RHEA:16781]
  Location: Peroxisome matrix
  Function: Catalyzes the hydrolysis of acyl-CoAs into free fatty acids and coenzyme A (CoASH), regulating their respective intracellular levels (By similarity). Active with both medium chain and long chain acyl-CoAs as substrates (By similarity).
  Evidence for the pathway: by similarity
Member: Stearoyl-[acyl-carrier-protein] 9-desaturase 7, chloroplastic, gene FAB2 (At2g43710), UniProt O22832, EC 1.14.19.2
  octadecanoyl-[ACP] + 2 reduced [2Fe-2S]-[ferredoxin] + O2 + 2 H(+) = (9Z)-octadecenoyl-[ACP] + 2 oxidized [2Fe-2S]-[ferredoxin] + 2 H2O [RHEA:11776]
  Cofactors: Fe(2+)
  Location: Plastid, chloroplast stroma
  Function: Converts stearoyl-ACP to oleoyl-ACP by introduction of a cis double bond between carbons 9 and 10 of the acyl chain. Required for the activation of certain jasmonic acid (JA)-mediated responses and the repression of the salicylic acid (SA) signaling pathway.
Member: Fatty acid desaturase 4, chloroplastic, gene FAD4 (At4g27030), UniProt Q9SZ42, EC 1.14.19.43
  a 1-acyl-2-hexadecanoyl-glycerolipid + 2 reduced [2Fe-2S]-[ferredoxin] + O2 + 2 H(+) = a 1-acyl-2-[(3E)-hexadec-3-enoyl]-glycerolipid + 2 oxidized [2Fe-2S]-[ferredoxin] + 2 H2O [RHEA:46764] PMID:19682287
  Cofactors: Fe(2+)
  Location: Plastid, chloroplast membrane; Multi-pass membrane protein
  Evidence for the pathway: experimental (PMID:17796728)
Member: Fatty acid desaturase 4-like 1, chloroplastic, gene FAD4L1 (At1g62190), UniProt O04584, EC 1.14.19.-
  Location: Plastid, chloroplast membrane; Multi-pass membrane protein
  Function: Fatty acid desaturase involved in the production of chloroplast-specific phosphatidylglycerol molecular species. Catalyzes the formation of a trans double bond introduced close to the carboxyl group of palmitic acid, which is specifically esterified to the sn-2 glyceryl carbon of phosphatidylglycerol (By similarity).
Member: Fatty acid desaturase 4-like 2, chloroplastic, gene FAD4L2 (At2g22890), UniProt O81006, EC 1.14.19.-
  Location: Plastid, chloroplast membrane; Multi-pass membrane protein
  Function: Fatty acid desaturase involved in the production of chloroplast-specific phosphatidylglycerol molecular species. Catalyzes the formation of a trans double bond introduced close to the carboxyl group of palmitic acid, which is specifically esterified to the sn-2 glyceryl carbon of phosphatidylglycerol (By similarity).
Member: Peroxisomal (S)-2-hydroxyacid oxidase GLO4, gene GLO4 (At3g14130), UniProt Q9LJH5, EC 1.1.3.15
  a (2S)-2-hydroxycarboxylate + O2 => a 2-oxocarboxylate + H2O2 [RHEA:16789] PMID:24408912
  2-hydroxydodecanoate + O2 => 2-oxododecanoate + H2O2 [RHEA:69376] PMID:24408912
  2-hydroxyhexanoate + O2 => 2-oxohexanoate + H2O2 [RHEA:69372] PMID:24408912
  2-hydroxyoctanoate + O2 => 2-oxooctanoate + H2O2 [RHEA:67940] PMID:24408912
  (S)-lactate + O2 => pyruvate + H2O2 [RHEA:55868] PMID:24408912
  Cofactors: FMN
  Location: Peroxisome
  Function: Oxidase that catalyzes the oxidation of a broad range of 2-hydroxyacids to the corresponding 2-oxoacids, with a reduction of O2 to H2O2. Displays the highest activity with the long-chain fatty acid 2-hydroxydodecanoate and has intermediate activity with 2-hydroxyhexanoate, 2-hydroxyoctanote, and the short-chain hydroxyacid (S)-lactate (L-lactate). With much lower activity, it can also use glycolate, leucic acid, valic acid, and isoleucic acid as substrates in vitro. Cannot use 2-hydroxyhexadecanoate or D-lactate as substrates. May be involved in a general medium- and long-chain fatty acid catabolic pathway such as alpha-oxidation.
  Evidence for the pathway: curator inference (PMID:24408912)
Member: 3-ketoacyl-CoA thiolase 1, peroxisomal, gene KAT1 (At1g04710), UniProt Q8LF48, EC 2.3.1.16
  an acyl-CoA + acetyl-CoA = a 3-oxoacyl-CoA + CoA [RHEA:21564]
  Location: Peroxisome
Member: 3-ketoacyl-CoA thiolase 5, peroxisomal, gene KAT5 (At5g48880), UniProt Q570C8, EC 2.3.1.16
  an acyl-CoA + acetyl-CoA = a 3-oxoacyl-CoA + CoA [RHEA:21564]
  Location: Peroxisome
  Function: Probably involved in long chain fatty-acid beta-oxidation prior to gluconeogenesis during germination and subsequent seedling growth. Involved in systemic jasmonic acid (JA) biosynthesis after wounding and may be during senescence.
Member: Long chain acyl-CoA synthetase 1, gene LACS1 (At2g47240), UniProt O22898, EC 6.2.1.3
  a long-chain fatty acid + ATP + CoA = a long-chain fatty acyl-CoA + AMP + diphosphate [RHEA:15421] PMID:12177484
  Cofactors: Mg(2+)
  Location: Endoplasmic reticulum
Member: Long chain acyl-CoA synthetase 2, gene LACS2 (At1g49430), UniProt Q9XIA9, EC 6.2.1.3
  a long-chain fatty acid + ATP + CoA = a long-chain fatty acyl-CoA + AMP + diphosphate [RHEA:15421] PMID:12177484
  Cofactors: Mg(2+)
  Location: Endoplasmic reticulum
Member: Long chain acyl-CoA synthetase 3, gene LACS3 (At1g64400), UniProt Q9C7W4, EC 6.2.1.3
  a long-chain fatty acid + ATP + CoA = a long-chain fatty acyl-CoA + AMP + diphosphate [RHEA:15421] PMID:12177484
  Cofactors: Mg(2+)
  Function: Activation of long-chain fatty acids for both synthesis of cellular lipids, and degradation via beta-oxidation. Preferentially uses palmitate, palmitoleate, oleate and linoleate.
Member: Long chain acyl-CoA synthetase 4, gene LACS4 (At4g23850), UniProt Q9T0A0, EC 6.2.1.3
  a long-chain fatty acid + ATP + CoA = a long-chain fatty acyl-CoA + AMP + diphosphate [RHEA:15421] PMID:12177484
  Cofactors: Mg(2+)
Member: Long chain acyl-CoA synthetase 5, gene LACS5 (At4g11030), UniProt Q9T009, EC 6.2.1.3
  a long-chain fatty acid + ATP + CoA = a long-chain fatty acyl-CoA + AMP + diphosphate [RHEA:15421] PMID:12177484
  Cofactors: Mg(2+)
  Function: Activation of long-chain fatty acids for both synthesis of cellular lipids, and degradation via beta-oxidation. Preferentially uses palmitate, palmitoleate, oleate and linoleate.
Member: Long chain acyl-CoA synthetase 6, peroxisomal, gene LACS6 (At3g05970), UniProt Q8LPS1, EC 6.2.1.3
  a long-chain fatty acid + ATP + CoA => a long-chain fatty acyl-CoA + AMP + diphosphate [RHEA:15421] PMID:12177484, PMID:12366803
  tetradecanoate + ATP + CoA => tetradecanoyl-CoA + AMP + diphosphate [RHEA:33619] PMID:12366803
  hexadecanoate + ATP + CoA => hexadecanoyl-CoA + AMP + diphosphate [RHEA:30751] PMID:12366803
  (9Z)-octadecenoate + ATP + CoA => (9Z)-octadecenoyl-CoA + AMP + diphosphate [RHEA:33607] PMID:12366803
  (9Z,12Z)-octadecadienoate + ATP + CoA => (9Z,12Z)-octadecadienoyl-CoA + AMP + diphosphate [RHEA:33651] PMID:12366803
  (9Z,12Z,15Z)-octadecatrienoate + ATP + CoA => (9Z,12Z,15Z)-octadecatrienoyl-CoA + AMP + diphosphate [RHEA:44936] PMID:12366803
  Cofactors: Mg(2+)
  Location: Peroxisome. Glyoxysome membrane; Peripheral membrane protein
  Function: Activation of long-chain fatty acids for both synthesis of cellular lipids, and degradation via beta-oxidation (Probable). Preferentially uses palmitate, palmitoleate, oleate, linoleate and eicosenoate as substrates (PubMed:12177484, PubMed:12366803). Can use myristate and linolenate as substrates (PubMed:12366803). May play a regulatory role both in fatty acid import into glyoxysomes and in fatty acid beta-oxidation (PubMed:12481085). Functions redundantly with LACS7 in lipid mobilization for beta-oxidation during seed germination, which is essential for postgerminative growth and seedling establishment (PubMed:14742880, PubMed:16844736).
  Evidence for the pathway: curator inference
Member: Long chain acyl-CoA synthetase 7, peroxisomal, gene LACS7 (At5g27600), UniProt Q8LKS5, EC 6.2.1.3
  a long-chain fatty acid + ATP + CoA => a long-chain fatty acyl-CoA + AMP + diphosphate [RHEA:15421] PMID:12177484, PMID:12366803
  decanoate + ATP + CoA => decanoyl-CoA + AMP + diphosphate [RHEA:33627] PMID:12366803
  dodecanoate + ATP + CoA => dodecanoyl-CoA + AMP + diphosphate [RHEA:33623] PMID:12366803
  tetradecanoate + ATP + CoA => tetradecanoyl-CoA + AMP + diphosphate [RHEA:33619] PMID:12366803
  hexadecanoate + ATP + CoA => hexadecanoyl-CoA + AMP + diphosphate [RHEA:30751] PMID:12366803
  (9Z)-octadecenoate + ATP + CoA => (9Z)-octadecenoyl-CoA + AMP + diphosphate [RHEA:33607] PMID:12366803
  (9Z,12Z)-octadecadienoate + ATP + CoA => (9Z,12Z)-octadecadienoyl-CoA + AMP + diphosphate [RHEA:33651] PMID:12366803
  (9Z,12Z,15Z)-octadecatrienoate + ATP + CoA => (9Z,12Z,15Z)-octadecatrienoyl-CoA + AMP + diphosphate [RHEA:44936] PMID:12366803
  Cofactors: Mg(2+)
  Location: Peroxisome
  Function: Activation of long-chain fatty acids for both synthesis of cellular lipids, and degradation via beta-oxidation (Probable). Preferentially uses palmitate, palmitoleate, oleate, linoleate and eicosenoate as substrates (PubMed:12177484, PubMed:12366803). Can use myristate and linolenate as substrates (PubMed:12366803). Functions redundantly with LACS6 in lipid mobilization for beta-oxidation during seed germination, which is essential for postgerminative growth and seedling establishment (PubMed:14742880, PubMed:16844736).
  Evidence for the pathway: curator inference
Member: Long chain acyl-CoA synthetase 8, gene LACS8 (At2g04350), UniProt Q9SJD4, EC 6.2.1.3
  a long-chain fatty acid + ATP + CoA = a long-chain fatty acyl-CoA + AMP + diphosphate [RHEA:15421] PMID:12177484
  Cofactors: Mg(2+)
Member: Long chain acyl-CoA synthetase 9, chloroplastic, gene LACS9 (At1g77590), UniProt Q9CAP8, EC 6.2.1.3
  a long-chain fatty acid + ATP + CoA = a long-chain fatty acyl-CoA + AMP + diphosphate [RHEA:15421] PMID:12177484
  Cofactors: Mg(2+)
  Location: Plastid, chloroplast envelope
  Function: Activation of long-chain fatty acids for both synthesis of cellular lipids, and degradation via beta-oxidation. Preferentially uses palmitate, palmitoleate, oleate and linoleate.
Member: Phytanoyl-CoA dioxygenase, gene PAHX (At2g01490), UniProt Q9ZVF6, EC 1.14.11.18
  phytanoyl-CoA + 2-oxoglutarate + O2 => 2-hydroxyphytanoyl-CoA + succinate + CO2 [RHEA:16065] PMID:21788362
  Cofactors: Fe cation, L-ascorbate
Member: 3-ketoacyl-CoA thiolase 2, peroxisomal, gene PED1 (At2g33150), UniProt Q56WD9, EC 2.3.1.16
  an acyl-CoA + acetyl-CoA => a 3-oxoacyl-CoA + CoA [RHEA:21564] PMID:11696182
  Location: Peroxisome. Glyoxysome
Member: Stearoyl-[acyl-carrier-protein] 9-desaturase 1, chloroplastic, gene S-ACP-DES1 (At5g16240), UniProt Q9LF04, EC 1.14.19.2
  octadecanoyl-[ACP] + 2 reduced [2Fe-2S]-[ferredoxin] + O2 + 2 H(+) = (9Z)-octadecenoyl-[ACP] + 2 oxidized [2Fe-2S]-[ferredoxin] + 2 H2O [RHEA:11776] PMID:17072561
  Cofactors: Fe(2+)
  Location: Plastid, chloroplast
  Function: Converts stearoyl-ACP to oleoyl-ACP by introduction of a cis double bond between carbons 9 and 10 of the acyl chain.
Member: Stearoyl-[acyl-carrier-protein] 9-desaturase 2, chloroplastic, gene S-ACP-DES2 (At3g02610), UniProt Q9M881, EC 1.14.19.2
  octadecanoyl-[ACP] + 2 reduced [2Fe-2S]-[ferredoxin] + O2 + 2 H(+) = (9Z)-octadecenoyl-[ACP] + 2 oxidized [2Fe-2S]-[ferredoxin] + 2 H2O [RHEA:11776] PMID:27681170
  Cofactors: Fe(2+)
  Location: Plastid, chloroplast
Member: Stearoyl-[acyl-carrier-protein] 9-desaturase 3, chloroplastic, gene S-ACP-DES3 (At5g16230), UniProt Q9LF05, EC 1.14.19.2
  octadecanoyl-[ACP] + 2 reduced [2Fe-2S]-[ferredoxin] + O2 + 2 H(+) = (9Z)-octadecenoyl-[ACP] + 2 oxidized [2Fe-2S]-[ferredoxin] + 2 H2O [RHEA:11776] PMID:17072561, PMID:27681170
  Cofactors: Fe(2+)
  Location: Plastid, chloroplast
Member: Stearoyl-[acyl-carrier-protein] 9-desaturase 4, chloroplastic, gene S-ACP-DES4 (At3g02620), UniProt Q9M880, EC 1.14.19.2
  octadecanoyl-[ACP] + 2 reduced [2Fe-2S]-[ferredoxin] + O2 + 2 H(+) = (9Z)-octadecenoyl-[ACP] + 2 oxidized [2Fe-2S]-[ferredoxin] + 2 H2O [RHEA:11776] PMID:17072561
  Cofactors: Fe(2+)
  Location: Plastid, chloroplast
  Function: Converts stearoyl-ACP to oleoyl-ACP by introduction of a cis double bond between carbons 9 and 10 of the acyl chain.
Member: Stearoyl-[acyl-carrier-protein] 9-desaturase 5, chloroplastic, gene S-ACP-DES5 (At3g02630), UniProt Q9M879, EC 1.14.19.2
  octadecanoyl-[ACP] + 2 reduced [2Fe-2S]-[ferredoxin] + O2 + 2 H(+) = (9Z)-octadecenoyl-[ACP] + 2 oxidized [2Fe-2S]-[ferredoxin] + 2 H2O [RHEA:11776] PMID:17072561
  Cofactors: Fe(2+)
  Location: Plastid, chloroplast stroma
Member: Stearoyl-[acyl-carrier-protein] 9-desaturase 6, chloroplastic, gene S-ACP-DES6 (At1g43800), UniProt Q84VY3, EC 1.14.19.2
  octadecanoyl-[ACP] + 2 reduced [2Fe-2S]-[ferredoxin] + O2 + 2 H(+) = (9Z)-octadecenoyl-[ACP] + 2 oxidized [2Fe-2S]-[ferredoxin] + 2 H2O [RHEA:11776]
  Cofactors: Fe(2+)
  Location: Plastid, chloroplast
